A glycan

[Properties]
* Mass: 1711.6 (Cer)
* Composition: (Gal)4 (Glc)1 (GlcNAc)3 (Neu5Ac)1 (Cer)1

Name of this glycan: IV6NeuAc-nLc8-Cer
KEGG glycan G04292
Also called: (Gal)4 (Glc)1 (GlcNAc)3 (Neu5Ac)1 (Cer)1

[Cross-references]
* CCSD
* GlyTouCan: G41939JF
* JCGGDB: JCGG-STR027240
